moxestrol
Homo sapiens, Comparative Toxicogenomics Database, MeSH C011310

Moxestrol results in increased expression of mRNA:
- SERPINB9 (PMID 10681578)
- TFF1 (PMID 14617632)

Moxestrol results in increased activity of protein:
- ESR1 (PMID 10875235)

Moxestrol results in increased expression of protein:
- SERPINB9 (PMID 10681578)

Moxestrol binds to protein:
- SHBG (PMID 25349334)

Interactions in context:
- moxestrol inhibits the reaction [16 alpha-iodoestradiol binds to ESR1 protein] (PMID 9048584)
- moxestrol promotes the reaction [ESR1 protein binds to SERPINB9 protein] (PMID 14617632)
- moxestrol promotes the reaction [ESR1 protein binds to TFF1 protein] (PMID 14617632)
- IL1B protein inhibits the reaction [moxestrol results in increased expression of SERPINB9 mRNA] (PMID 12177049)
- Cycloheximide promotes the reaction [moxestrol results in increased expression of SERPINB9 mRNA] (PMID 10681578)
- Fulvestrant inhibits the reaction [moxestrol results in increased expression of SERPINB9 mRNA] (PMID 10681578)
- Tamoxifen analog inhibits the reaction [moxestrol results in increased expression of SERPINB9 mRNA] (PMID 10681578)
